Oils, Volatile (part 2 of 2)
Homo sapiens, Comparative Toxicogenomics Database, MeSH D009822

- [ginger extract results in increased abundance of Oils, Volatile] inhibits the reaction [bisphenol A results in increased expression of MOV10 protein] (PMID 33376534)
- [ginger extract results in increased abundance of Oils, Volatile] inhibits the reaction [bisphenol A results in decreased expression of MPI protein] (PMID 33376534)
- [ginger extract results in increased abundance of Oils, Volatile] inhibits the reaction [bisphenol A results in decreased expression of MRPL13 protein] (PMID 33376534)
- [ginger extract results in increased abundance of Oils, Volatile] which results in decreased expression of MRPL14 protein (PMID 33376534)
- [ginger extract results in increased abundance of Oils, Volatile] inhibits the reaction [bisphenol A results in increased expression of MRPL33 protein] (PMID 33376534)
- [[ginger extract results in increased abundance of Oils, Volatile] which co-treated with bisphenol A] affects the expression of MRPL39 protein (PMID 33376534)
- [[ginger extract results in increased abundance of Oils, Volatile] which co-treated with bisphenol A] affects the expression of MRPL41 protein (PMID 33376534)
- [[ginger extract results in increased abundance of Oils, Volatile] which co-treated with bisphenol A] affects the expression of MUC1 protein (PMID 33376534)
- [ginger extract results in increased abundance of Oils, Volatile] inhibits the reaction [bisphenol A results in decreased expression of MYL6B protein] (PMID 33376534)
- [ginger extract results in increased abundance of Oils, Volatile] inhibits the reaction [bisphenol A results in increased expression of ND2 protein] (PMID 33376534)
- [ginger extract results in increased abundance of Oils, Volatile] which results in decreased expression of NDC80 protein (PMID 33376534)
- [ginger extract results in increased abundance of Oils, Volatile] which results in decreased expression of NDUFA3 protein (PMID 33376534)
- [[ginger extract results in increased abundance of Oils, Volatile] which co-treated with bisphenol A] affects the expression of NDUFA8 protein (PMID 33376534)
- [[ginger extract results in increased abundance of Oils, Volatile] which co-treated with bisphenol A] affects the expression of NDUFS4 protein (PMID 33376534)
- [ginger extract results in increased abundance of Oils, Volatile] inhibits the reaction [bisphenol A results in decreased expression of NELFA protein] (PMID 33376534)
- [[ginger extract results in increased abundance of Oils, Volatile] which co-treated with bisphenol A] affects the expression of NEURL4 protein (PMID 33376534)
- Oils, Volatile inhibits the reaction [[Tetradecanoylphorbol Acetate co-treated with Calcimycin] results in decreased phosphorylation of NFATC2 protein] (PMID 23941771)
- Oils, Volatile inhibits the reaction [[Tetradecanoylphorbol Acetate co-treated with Calcimycin] results in increased degradation of NFKBIA protein] (PMID 23941771)
- [[ginger extract results in increased abundance of Oils, Volatile] which co-treated with bisphenol A] affects the expression of NMNAT1 protein (PMID 33376534)
- [ginger extract results in increased abundance of Oils, Volatile] inhibits the reaction [bisphenol A results in decreased expression of NOP16 protein] (PMID 33376534)
- Oils, Volatile inhibits the reaction [Rifampin results in increased expression of NR1I2 mRNA] (PMID 30071242)
- Oils, Volatile promotes the reaction [Rifampin results in increased expression of NR1I2 mRNA] (PMID 30071242)
- [ginger extract results in increased abundance of Oils, Volatile] inhibits the reaction [bisphenol A results in decreased expression of OIT3 protein] (PMID 33376534)
- [ginger extract results in increased abundance of Oils, Volatile] inhibits the reaction [bisphenol A results in increased expression of OSTM1 protein] (PMID 33376534)
- [[ginger extract results in increased abundance of Oils, Volatile] which co-treated with bisphenol A] affects the expression of PABPC3 protein (PMID 33376534)
- [ginger extract results in increased abundance of Oils, Volatile] which results in increased expression of PATL1 protein (PMID 33376534)
- [ginger extract results in increased abundance of Oils, Volatile] which results in decreased expression of PCM1 protein (PMID 33376534)
- [ginger extract results in increased abundance of Oils, Volatile] inhibits the reaction [bisphenol A results in increased expression of PDCD6 protein] (PMID 33376534)
- [[ginger extract results in increased abundance of Oils, Volatile] which co-treated with bisphenol A] affects the expression of PDE3A protein (PMID 33376534)
- [ginger extract results in increased abundance of Oils, Volatile] which results in decreased expression of PDRG1 protein (PMID 33376534)
- [ginger extract results in increased abundance of Oils, Volatile] which results in decreased expression of PEDS1 protein (PMID 33376534)
- [ginger extract results in increased abundance of Oils, Volatile] inhibits the reaction [bisphenol A results in increased expression of PHACTR4 protein] (PMID 33376534)
- [[ginger extract results in increased abundance of Oils, Volatile] which co-treated with bisphenol A] affects the expression of PICALM protein (PMID 33376534)
- [ginger extract results in increased abundance of Oils, Volatile] which results in decreased expression of PIK3C2A protein (PMID 33376534)
- [[ginger extract results in increased abundance of Oils, Volatile] which co-treated with bisphenol A] affects the expression of PKP4 protein (PMID 33376534)
- [ginger extract results in increased abundance of Oils, Volatile] which results in decreased expression of PLG protein (PMID 33376534)
- [ginger extract results in increased abundance of Oils, Volatile] which results in increased expression of PLPP1 protein (PMID 33376534)
- [[ginger extract results in increased abundance of Oils, Volatile] which co-treated with bisphenol A] affects the expression of PLSCR1 protein (PMID 33376534)
- [ginger extract results in increased abundance of Oils, Volatile] inhibits the reaction [bisphenol A results in increased expression of POFUT1 protein] (PMID 33376534)
- [[ginger extract results in increased abundance of Oils, Volatile] which co-treated with bisphenol A] affects the expression of POM121 protein (PMID 33376534)
- [asarum oil results in increased abundance of Oils, Volatile] inhibits the reaction [Particulate Matter results in increased expression of POSTN mRNA] (PMID 35335934)
- [[ginger extract results in increased abundance of Oils, Volatile] which co-treated with bisphenol A] affects the expression of PPIP5K2 protein (PMID 33376534)
- [[ginger extract results in increased abundance of Oils, Volatile] which co-treated with bisphenol A] affects the expression of PPP2R5C protein (PMID 33376534)
- [[ginger extract results in increased abundance of Oils, Volatile] which co-treated with bisphenol A] affects the expression of PPP3R1 protein (PMID 33376534)
- [ginger extract results in increased abundance of Oils, Volatile] inhibits the reaction [bisphenol A results in increased expression of PRAF2 protein] (PMID 33376534)
- Oils, Volatile inhibits the reaction [[Tetradecanoylphorbol Acetate co-treated with Calcimycin] results in increased phosphorylation of PRKCD protein] (PMID 23941771)
- [[ginger extract results in increased abundance of Oils, Volatile] which co-treated with bisphenol A] affects the expression of PSAP protein (PMID 33376534)
- [[ginger extract results in increased abundance of Oils, Volatile] which co-treated with bisphenol A] affects the expression of PSMD14 protein (PMID 33376534)
- [[ginger extract results in increased abundance of Oils, Volatile] which co-treated with bisphenol A] affects the expression of PSMD4 protein (PMID 33376534)
- [[ginger extract results in increased abundance of Oils, Volatile] which co-treated with bisphenol A] affects the expression of PSMG4 protein (PMID 33376534)
- [[ginger extract results in increased abundance of Oils, Volatile] which co-treated with bisphenol A] affects the expression of PSPC1 protein (PMID 33376534)
- [ginger extract results in increased abundance of Oils, Volatile] inhibits the reaction [bisphenol A results in increased expression of PTPA protein] (PMID 33376534)
- [ginger extract results in increased abundance of Oils, Volatile] which results in increased expression of RAB27B protein (PMID 33376534)
- [[ginger extract results in increased abundance of Oils, Volatile] which co-treated with bisphenol A] affects the expression of RAC2 protein (PMID 33376534)
- [[ginger extract results in increased abundance of Oils, Volatile] which co-treated with bisphenol A] affects the expression of RAP1B protein (PMID 33376534)
- [[ginger extract results in increased abundance of Oils, Volatile] which co-treated with bisphenol A] affects the expression of RBBP5 protein (PMID 33376534)
- [[ginger extract results in increased abundance of Oils, Volatile] which co-treated with bisphenol A] affects the expression of RBM42 protein (PMID 33376534)
- [[ginger extract results in increased abundance of Oils, Volatile] which co-treated with bisphenol A] affects the expression of RNMT protein (PMID 33376534)
- [[ginger extract results in increased abundance of Oils, Volatile] which co-treated with bisphenol A] affects the expression of RPF2 protein (PMID 33376534)
- [ginger extract results in increased abundance of Oils, Volatile] inhibits the reaction [bisphenol A results in increased expression of RPL19 protein] (PMID 33376534)
- [[ginger extract results in increased abundance of Oils, Volatile] which co-treated with bisphenol A] affects the expression of RPRD1A protein (PMID 33376534)
- [[ginger extract results in increased abundance of Oils, Volatile] which co-treated with bisphenol A] affects the expression of RRM2B protein (PMID 33376534)
- [[ginger extract results in increased abundance of Oils, Volatile] which co-treated with bisphenol A] affects the expression of RTN3 protein (PMID 33376534)
- [ginger extract results in increased abundance of Oils, Volatile] inhibits the reaction [bisphenol A results in decreased expression of SDE2 protein] (PMID 33376534)
- [ginger extract results in increased abundance of Oils, Volatile] inhibits the reaction [bisphenol A results in increased expression of SDHB protein] (PMID 33376534)
- [ginger extract results in increased abundance of Oils, Volatile] inhibits the reaction [bisphenol A results in increased expression of SDHC protein] (PMID 33376534)
- [ginger extract results in increased abundance of Oils, Volatile] which results in increased expression of SDHC protein (PMID 33376534)
- [[ginger extract results in increased abundance of Oils, Volatile] which co-treated with bisphenol A] affects the expression of SELENOM protein (PMID 33376534)
- [ginger extract results in increased abundance of Oils, Volatile] inhibits the reaction [bisphenol A results in decreased expression of SERPINB7 protein] (PMID 33376534)
- [ginger extract results in increased abundance of Oils, Volatile] inhibits the reaction [bisphenol A results in increased expression of SERPINF2 protein] (PMID 33376534)
- [[ginger extract results in increased abundance of Oils, Volatile] which co-treated with bisphenol A] affects the expression of SFPQ protein (PMID 33376534)
- [[ginger extract results in increased abundance of Oils, Volatile] which co-treated with bisphenol A] affects the expression of SFT2D1 protein (PMID 33376534)
- [ginger extract results in increased abundance of Oils, Volatile] inhibits the reaction [bisphenol A results in increased expression of SGMS1 protein] (PMID 33376534)
- [[ginger extract results in increased abundance of Oils, Volatile] which co-treated with bisphenol A] affects the expression of SHMT2 protein (PMID 33376534)
- [ginger extract results in increased abundance of Oils, Volatile] which results in decreased expression of SLC12A9 protein (PMID 33376534)
- [ginger extract results in increased abundance of Oils, Volatile] inhibits the reaction [bisphenol A results in increased expression of SLC23A1 protein] (PMID 33376534)
- [ginger extract results in increased abundance of Oils, Volatile] inhibits the reaction [bisphenol A results in increased expression of SLC25A3 protein] (PMID 33376534)
- [ginger extract results in increased abundance of Oils, Volatile] which results in decreased expression of SLC39A10 protein (PMID 33376534)
- [[ginger extract results in increased abundance of Oils, Volatile] which co-treated with bisphenol A] affects the expression of SMG5 protein (PMID 33376534)
- [asarum oil results in increased abundance of Oils, Volatile] inhibits the reaction [Particulate Matter results in increased expression of SNAI1 protein] (PMID 35335934)
- [ginger extract results in increased abundance of Oils, Volatile] inhibits the reaction [bisphenol A results in increased expression of SNRPE protein] (PMID 33376534)
- [[ginger extract results in increased abundance of Oils, Volatile] which co-treated with bisphenol A] affects the expression of SNX9 protein (PMID 33376534)
- [ginger extract results in increased abundance of Oils, Volatile] inhibits the reaction [bisphenol A results in increased expression of SOD2 protein] (PMID 33376534)
- [ginger extract results in increased abundance of Oils, Volatile] inhibits the reaction [bisphenol A results in increased expression of SPTBN2 protein] (PMID 33376534)
- [[ginger extract results in increased abundance of Oils, Volatile] which co-treated with bisphenol A] affects the expression of SRSF9 protein (PMID 33376534)
- [ginger extract results in increased abundance of Oils, Volatile] inhibits the reaction [bisphenol A results in increased expression of SSR4 protein] (PMID 33376534)
- [[ginger extract results in increased abundance of Oils, Volatile] which co-treated with bisphenol A] affects the expression of STAM2 protein (PMID 33376534)
- [ginger extract results in increased abundance of Oils, Volatile] inhibits the reaction [bisphenol A results in increased expression of STT3A protein] (PMID 33376534)
- [ginger extract results in increased abundance of Oils, Volatile] which results in decreased expression of STX11 protein (PMID 33376534)
- [ginger extract results in increased abundance of Oils, Volatile] which results in decreased expression of SUZ12 protein (PMID 33376534)
- [ginger extract results in increased abundance of Oils, Volatile] which results in decreased expression of TACC2 protein (PMID 33376534)
- [[ginger extract results in increased abundance of Oils, Volatile] which co-treated with bisphenol A] affects the expression of TCOF1 protein (PMID 33376534)
- [[ginger extract results in increased abundance of Oils, Volatile] which co-treated with bisphenol A] affects the expression of TFB1M protein (PMID 33376534)
- [asarum oil results in increased abundance of Oils, Volatile] inhibits the reaction [Particulate Matter results in increased expression of TGFB1 mRNA] (PMID 35335934)
- [[ginger extract results in increased abundance of Oils, Volatile] which co-treated with bisphenol A] affects the expression of THOC7 protein (PMID 33376534)
- [[ginger extract results in increased abundance of Oils, Volatile] which co-treated with bisphenol A] affects the expression of THUMPD1 protein (PMID 33376534)
- [[ginger extract results in increased abundance of Oils, Volatile] which co-treated with bisphenol A] affects the expression of TIAL1 protein (PMID 33376534)
- [[ginger extract results in increased abundance of Oils, Volatile] which co-treated with bisphenol A] affects the expression of TMEM14C protein (PMID 33376534)
- [[ginger extract results in increased abundance of Oils, Volatile] which co-treated with bisphenol A] affects the expression of TMEM161B protein (PMID 33376534)
- [ginger extract results in increased abundance of Oils, Volatile] inhibits the reaction [bisphenol A results in decreased expression of TMEM38B protein] (PMID 33376534)
- [ginger extract results in increased abundance of Oils, Volatile] inhibits the reaction [bisphenol A results in increased expression of TMOD2 protein] (PMID 33376534)
- [[ginger extract results in increased abundance of Oils, Volatile] which co-treated with bisphenol A] affects the expression of TOMM6 protein (PMID 33376534)
- [ginger extract results in increased abundance of Oils, Volatile] inhibits the reaction [bisphenol A results in decreased expression of TPM4 protein] (PMID 33376534)
- [[ginger extract results in increased abundance of Oils, Volatile] which co-treated with bisphenol A] affects the expression of TPM4 protein (PMID 33376534)
- [ginger extract results in increased abundance of Oils, Volatile] inhibits the reaction [bisphenol A results in increased expression of TRAPPC3 protein] (PMID 33376534)
- [[ginger extract results in increased abundance of Oils, Volatile] which co-treated with bisphenol A] affects the expression of TRAPPC6B protein (PMID 33376534)
- [ginger extract results in increased abundance of Oils, Volatile] which results in decreased expression of TRAPPC8 protein (PMID 33376534)
- [[ginger extract results in increased abundance of Oils, Volatile] which co-treated with bisphenol A] affects the expression of TRMT61A protein (PMID 33376534)
- [ginger extract results in increased abundance of Oils, Volatile] inhibits the reaction [bisphenol A results in decreased expression of TRRAP protein] (PMID 33376534)
- [ginger extract results in increased abundance of Oils, Volatile] which results in decreased expression of TTC19 protein (PMID 33376534)
- [ginger extract results in increased abundance of Oils, Volatile] inhibits the reaction [bisphenol A results in decreased expression of TTC39C protein] (PMID 33376534)
- [[ginger extract results in increased abundance of Oils, Volatile] which co-treated with bisphenol A] affects the expression of TTI2 protein (PMID 33376534)
- [ginger extract results in increased abundance of Oils, Volatile] which results in increased expression of TUBA1A protein (PMID 33376534)
- [[ginger extract results in increased abundance of Oils, Volatile] which co-treated with bisphenol A] affects the expression of TUBGCP3 protein (PMID 33376534)
- [ginger extract results in increased abundance of Oils, Volatile] inhibits the reaction [bisphenol A results in increased expression of TXNDC12 protein] (PMID 33376534)
- [[ginger extract results in increased abundance of Oils, Volatile] which co-treated with bisphenol A] affects the expression of UBR7 protein (PMID 33376534)
- [[ginger extract results in increased abundance of Oils, Volatile] which co-treated with bisphenol A] affects the expression of UCHL5 protein (PMID 33376534)
- [ginger extract results in increased abundance of Oils, Volatile] which results in increased expression of UFSP2 protein (PMID 33376534)
- [[ginger extract results in increased abundance of Oils, Volatile] which co-treated with bisphenol A] affects the expression of UMAD1 protein (PMID 33376534)
- [[ginger extract results in increased abundance of Oils, Volatile] which co-treated with bisphenol A] affects the expression of USP24 protein (PMID 33376534)
- [asarum oil results in increased abundance of Oils, Volatile] inhibits the reaction [Particulate Matter results in increased expression of VIM protein] (PMID 35335934)
- [[ginger extract results in increased abundance of Oils, Volatile] which co-treated with bisphenol A] affects the expression of VPS36 protein (PMID 33376534)
- [ginger extract results in increased abundance of Oils, Volatile] inhibits the reaction [bisphenol A results in increased expression of VTN protein] (PMID 33376534)
- [ginger extract results in increased abundance of Oils, Volatile] which results in decreased expression of VTN protein (PMID 33376534)
- [[ginger extract results in increased abundance of Oils, Volatile] which co-treated with bisphenol A] affects the expression of WASHC3 protein (PMID 33376534)
- [ginger extract results in increased abundance of Oils, Volatile] inhibits the reaction [bisphenol A results in increased expression of YBEY protein] (PMID 33376534)
- [ginger extract results in increased abundance of Oils, Volatile] inhibits the reaction [bisphenol A results in increased expression of YIPF5 protein] (PMID 33376534)
- [ginger extract results in increased abundance of Oils, Volatile] inhibits the reaction [bisphenol A results in decreased expression of ZNF428 protein] (PMID 33376534)
- [ginger extract results in increased abundance of Oils, Volatile] inhibits the reaction [bisphenol A results in decreased expression of ZNF593 protein] (PMID 33376534)
- [[ginger extract results in increased abundance of Oils, Volatile] which co-treated with bisphenol A] affects the expression of ZWILCH protein (PMID 33376534)

Effects on cell and tissue processes:
- Oils, Volatile inhibits the reaction [[Tetradecanoylphorbol Acetate co-treated with Calcimycin] results in increased calcineurin-NFAT signaling cascade], in Jurkat Cells (PMID 23941771)
- [ginger extract results in increased abundance of Oils, Volatile] inhibits the reaction [bisphenol A results in increased cellular metabolic process], in MCF-7 Cells (PMID 33376534)
- [ginger extract results in increased abundance of Oils, Volatile] which results in decreased cellular metabolic process, in MCF-7 Cells (PMID 33376534)
- Oils, Volatile results in decreased cellular metabolic process, in HeLa Cells (PMID 33159585)
- Oils, Volatile results in decreased cellular metabolic process, in Caco-2 Cells (PMID 33159585)
- Oils, Volatile results in decreased cellular metabolic process, in Cell Line, Transformed (PMID 33159585)
- Oils, Volatile inhibits the reaction [[Tetradecanoylphorbol Acetate co-treated with Calcimycin] results in increased ERK1 and ERK2 cascade], in Jurkat Cells (PMID 23941771)
- Oils, Volatile results in increased hemoglobin biosynthetic process, in K562 Cells (PMID 29447985)
- Oils, Volatile inhibits the reaction [[Tetradecanoylphorbol Acetate co-treated with Calcimycin] results in increased JNK cascade], in Jurkat Cells (PMID 23941771)
- Oils, Volatile inhibits the reaction [[Tetradecanoylphorbol Acetate co-treated with Calcimycin] results in increased NIK/NF-kappaB signaling], in Jurkat Cells (PMID 23941771)
- Oils, Volatile inhibits the reaction [[Tetradecanoylphorbol Acetate co-treated with Calcimycin] results in increased p38MAPK cascade], in Jurkat Cells (PMID 23941771)
- Oils, Volatile inhibits the reaction [TNF protein results in increased positive regulation of neutrophil aggregation], in Neutrophils (PMID 14668091)
- Oils, Volatile inhibits the reaction [[APP protein modified form binds to APP protein modified form] which results in increased positive regulation of protein homooligomerization], in Body Regions (PMID 28915354)
- Oils, Volatile inhibits the reaction [[Tetradecanoylphorbol Acetate co-treated with Calcimycin] results in increased protein phosphorylation], in Jurkat Cells (PMID 23941771)
- Oils, Volatile inhibits the reaction [[Calcimycin co-treated with Tetradecanoylphorbol Acetate] results in increased T cell activation], in Jurkat Cells (PMID 23941771)
